sodium arsenite
Sus scrofa, Comparative Toxicogenomics Database, MeSH C017947

Sodium arsenite results in decreased expression of protein:
- AKT1, PRKACA, RPS6KA1 (PMID 12760830)
- NOS3 (PMID 16239170)

Sodium arsenite results in increased degradation of protein:
- AKT1, NOS3 (PMID 16239170)

Sodium arsenite results in increased expression of mRNA:
- HIF1A, VEGFA (PMID 15089098)

Sodium arsenite results in increased expression of protein:
- HIF1A (PMID 15089098)
- MAPK6 (PMID 12760830)

Sodium arsenite results in increased phosphorylation of protein:
- PRKCD (PMID 15089098)

Sodium arsenite results in increased activity of protein:
- SOD1 (PMID 12530527)

Sodium arsenite results in increased expression of:
- TP53 (PMID 13129816)

Interactions in context:
- AHR protein affects the reaction [sodium arsenite promotes the reaction [deoxynivalenol results in decreased expression of CLDN1 mRNA]] (PMID 35381244)
- AHR protein affects the reaction [sodium arsenite promotes the reaction [deoxynivalenol results in decreased expression of CLDN1 protein]] (PMID 35381244)
- AHR protein affects the reaction [sodium arsenite promotes the reaction [deoxynivalenol results in decreased expression of OCLN mRNA]] (PMID 35381244)
- AHR protein affects the reaction [sodium arsenite promotes the reaction [deoxynivalenol results in decreased expression of OCLN protein]] (PMID 35381244)
- AHR protein affects the reaction [sodium arsenite promotes the reaction [deoxynivalenol results in decreased expression of TJP1 mRNA]] (PMID 35381244)
- AHR protein affects the reaction [sodium arsenite promotes the reaction [deoxynivalenol results in decreased expression of TJP1 protein]] (PMID 35381244)
- AHR protein affects the reaction [sodium arsenite promotes the reaction [deoxynivalenol results in increased expression of ARNT mRNA]] (PMID 35381244)
- AHR protein affects the reaction [sodium arsenite promotes the reaction [deoxynivalenol results in increased expression of ATG5 mRNA]] (PMID 35381244)
- AHR protein affects the reaction [sodium arsenite promotes the reaction [deoxynivalenol results in increased expression of ATG5 protein]] (PMID 35381244)
- AHR protein affects the reaction [sodium arsenite promotes the reaction [deoxynivalenol results in increased expression of BECN1 mRNA]] (PMID 35381244)
- AHR protein affects the reaction [sodium arsenite promotes the reaction [deoxynivalenol results in increased expression of CYP1A1 mRNA]] (PMID 35381244)
- AHR protein affects the reaction [sodium arsenite promotes the reaction [deoxynivalenol results in increased expression of MAP1LC3A mRNA]] (PMID 35381244)
- sodium arsenite promotes the reaction [deoxynivalenol affects the localization of AHR protein] (PMID 35381244)
- sodium arsenite promotes the reaction [deoxynivalenol results in increased expression of AHR mRNA] (PMID 35381244)
- 2-(4-morpholinyl)-8-phenyl-4H-1-benzopyran-4-one inhibits the reaction [sodium arsenite results in increased phosphorylation of AKT1 protein] (PMID 16239170)
- benzyloxycarbonylleucyl-leucyl-leucine aldehyde inhibits the reaction [sodium arsenite results in increased degradation of AKT1 protein] (PMID 16239170)
- sodium arsenite results in decreased expression of and results in increased phosphorylation of AKT1 protein (PMID 16239170)
- Wortmannin inhibits the reaction [sodium arsenite results in increased phosphorylation of AKT1 protein] (PMID 16239170)
- sodium arsenite promotes the reaction [deoxynivalenol results in increased expression of ARNT mRNA] (PMID 35381244)
- 6-formylindolo(3,2-b)carbazole promotes the reaction [sodium arsenite promotes the reaction [deoxynivalenol results in increased expression of ATG5 mRNA]] (PMID 35381244)
- 6-formylindolo(3,2-b)carbazole promotes the reaction [sodium arsenite promotes the reaction [deoxynivalenol results in increased expression of ATG5 protein]] (PMID 35381244)
- sodium arsenite promotes the reaction [deoxynivalenol results in increased expression of ATG5 mRNA] (PMID 35381244)
- sodium arsenite promotes the reaction [deoxynivalenol results in increased expression of ATG5 protein] (PMID 35381244)
- 6-formylindolo(3,2-b)carbazole promotes the reaction [sodium arsenite promotes the reaction [deoxynivalenol results in increased expression of BECN1 mRNA]] (PMID 35381244)
- sodium arsenite promotes the reaction [deoxynivalenol results in increased expression of BECN1 mRNA] (PMID 35381244)
- 6-formylindolo(3,2-b)carbazole inhibits the reaction [sodium arsenite promotes the reaction [deoxynivalenol results in decreased expression of CLDN1 mRNA]] (PMID 35381244)
- 6-formylindolo(3,2-b)carbazole inhibits the reaction [sodium arsenite promotes the reaction [deoxynivalenol results in decreased expression of CLDN1 protein]] (PMID 35381244)
- sodium arsenite promotes the reaction [deoxynivalenol results in decreased expression of CLDN1 mRNA] (PMID 35381244)
- sodium arsenite promotes the reaction [deoxynivalenol results in decreased expression of CLDN1 protein] (PMID 35381244)
- sodium arsenite promotes the reaction [deoxynivalenol results in increased expression of CYP1A1 mRNA] (PMID 35381244)
- bisindolylmaleimide I inhibits the reaction [sodium arsenite results in increased expression of HIF1A mRNA] (PMID 15089098)
- Go 6976 inhibits the reaction [sodium arsenite results in increased expression of HIF1A mRNA] (PMID 15089098)
- 6-formylindolo(3,2-b)carbazole promotes the reaction [sodium arsenite promotes the reaction [deoxynivalenol results in increased expression of MAP1LC3A mRNA]] (PMID 35381244)
- sodium arsenite promotes the reaction [deoxynivalenol results in increased expression of MAP1LC3A mRNA] (PMID 35381244)
- 2-(4-morpholinyl)-8-phenyl-4H-1-benzopyran-4-one inhibits the reaction [sodium arsenite results in increased phosphorylation of NOS3 protein] (PMID 16239170)
- benzyloxycarbonylleucyl-leucyl-leucine aldehyde inhibits the reaction [sodium arsenite results in increased degradation of NOS3 protein] (PMID 16239170)
- sodium arsenite results in increased phosphorylation of and results in decreased activity of NOS3 protein (PMID 16239170)
- Wortmannin inhibits the reaction [sodium arsenite results in increased phosphorylation of NOS3 protein] (PMID 16239170)
- 6-formylindolo(3,2-b)carbazole inhibits the reaction [sodium arsenite promotes the reaction [deoxynivalenol results in decreased expression of OCLN mRNA]] (PMID 35381244)
- sodium arsenite promotes the reaction [deoxynivalenol results in decreased expression of OCLN mRNA] (PMID 35381244)
- sodium arsenite promotes the reaction [deoxynivalenol results in decreased expression of OCLN protein] (PMID 35381244)
- [sodium arsenite results in increased activity of SOD1 protein] which results in increased abundance of Hydrogen Peroxide (PMID 12530527)
- 6-formylindolo(3,2-b)carbazole inhibits the reaction [sodium arsenite promotes the reaction [deoxynivalenol results in decreased expression of TJP1 mRNA]] (PMID 35381244)
- 6-formylindolo(3,2-b)carbazole inhibits the reaction [sodium arsenite promotes the reaction [deoxynivalenol results in decreased expression of TJP1 protein]] (PMID 35381244)
- sodium arsenite promotes the reaction [deoxynivalenol results in decreased expression of TJP1 mRNA] (PMID 35381244)
- sodium arsenite promotes the reaction [deoxynivalenol results in decreased expression of TJP1 protein] (PMID 35381244)
- bisindolylmaleimide I inhibits the reaction [sodium arsenite results in increased expression of VEGFA mRNA] (PMID 15089098)
- R 59949 promotes the reaction [sodium arsenite results in increased expression of VEGFA mRNA] (PMID 15089098)
- sodium arsenite results in increased expression of and results in increased secretion of VEGFA protein (PMID 15089098)

Effects on cell and tissue processes:
- sodium arsenite promotes the reaction [deoxynivalenol results in decreased cellular metabolic process], in Jejunum, Epithelial Cells, Cell Line (PMID 35381244)
- 6-formylindolo(3,2-b)carbazole inhibits the reaction [sodium arsenite promotes the reaction [deoxynivalenol results in decreased epithelial cell-cell adhesion]], in Jejunum, Epithelial Cells, Cell Line (PMID 35381244)
- sodium arsenite promotes the reaction [deoxynivalenol results in decreased epithelial cell-cell adhesion], in Jejunum, Epithelial Cells, Cell Line (PMID 35381244)
- sodium arsenite results in decreased epithelial cell-cell adhesion, in Jejunum, Epithelial Cells, Cell Line (PMID 35381244)
- sodium arsenite promotes the reaction [deoxynivalenol results in increased lactate dehydrogenase activity], in Jejunum, Epithelial Cells, Cell Line (PMID 35381244)
- sodium arsenite promotes the reaction [[deoxynivalenol affects protein import into nucleus] which results in increased import of AHR protein], in Jejunum, Epithelial Cells, Cell Line (PMID 35381244)
